MNXR159298: 2-lysophosphatidylcholine O-acyl transferase (14:0/18:0)

Reaction: 1-14:0-2-lysophosphatidylcholine + octadecanoyl-CoA = Phosphatidylcholine(14:0/18:0) + CoA
Not balanced or not checked.
Compounds:
- 1-14:0-2-lysophosphatidylcholine (MNXM1091648; biggM:1agpc140)
- octadecanoyl-CoA (MNXM1104352; chebi:57394), C39H66N7O17P3S, charge -4, SMILES CCCCCCCCCCCCCCCCCC(=O)SCCNC(=O)CCNC(=O)[C@H](O)C(C)(C)COP(=O)([O-])OP(=O)([O-])OC[C@H]1O[C@@H](N2C=NC3=C2N=CN=C3N)[C@H](O)[C@@H]1OP(=O)([O-])[O-]
- Phosphatidylcholine(14:0/18:0) (MNXM1093705; biggM:pc140180)
- CoA (MNXM727276; chebi:57287), C21H32N7O16P3S, charge -4, SMILES CC(C)(COP(=O)([O-])OP(=O)([O-])OC[C@H]1O[C@@H](N2C=NC3=C2N=CN=C3N)[C@H](O)[C@@H]1OP(=O)([O-])[O-])[C@@H](O)C(=O)NCCC(=O)NCCS

The same reaction in each source database:
- BiGG LPCAT_MYRS_STC_sn2_c (2-lysophosphatidylcholine O-acyl transferase (14:0/18:0)): Coenzyme A + Phosphatidylcholine(14:0/18:0) = Octadecanoyl-coa + 1-14:0-2-lysophosphatidylcholine
